A human disease entry

Genes:
- HBB (hemoglobin subunit beta)

Drugs:
- Glutamine
- Crizanlizumab
- Voxelotor
- Exagamglogene autotemcel
- Lovotibeglogene autotemcel
- Hydroxyurea

This disease is Sickle cell disease.
KEGG disease H00229
Also called: Sickle cell anemia
Category: Hematologic disease

Sickle cell disease, also known as Sickle cell anaemia, is a recessive genetic disease caused by a single-point mutation in the beta globin gene in codon 6 (Glu6Val) that specifies one of the chains of haemoglobin. The disease is characterized by a chronic haemolytic anaemia with the sickle cells which show abnormal morphology due to the damage of the membrane skeletons and agglutinate under deoxygenated conditions.

Classification:
- Human diseases in ICD-11 classification > 03 Diseases of the blood or blood-forming organs > Anaemias or other erythrocyte disorders > 3A51  Sickle cell disorders or other haemoglobinopathies

Cross-references:
- ICD-11: 3A51
- MeSH: D000755
- OMIM: 603903

References:
- Steinberg MH. Pathophysiologically based drug treatment of sickle cell disease. Trends Pharmacol Sci 27:204-10 (2006) doi:10.1016/j.tips.2006.02.007
- De Franceschi L and Corrocher R. Established and experimental treatments for sickle cell disease. Haematologica 89:348-56 (2004)
- Bunn HF. Induction of fetal hemoglobin in sickle cell disease. Blood 93:1787-9 (1999)
- Bunn HF. Pathogenesis and treatment of sickle cell disease. N Engl J Med 337:762-9 (1997) PMID:9287233
